# PLP5, PATATIN-like protein 5 (Arabidopsis thaliana)

Lipid-related gene in the LIPID MAPS Proteome Database (LMP010734). Gene ID 829860. UniProt O23180, F4JR91.

Synonyms: AP22.93; AP22_93; AtPLAIVB; PATATIN-like protein 5; phospholipase A IVB; PLA IVB; PLP5
Summary: Patatin-related phospholipase A. Expressed weakly in roots, cotyledons, and leaves but is transcriptionally induced by auxin. Phosphorylation by calcium-dependent protein kinases in vitro enhances its activity.
Similarity: Contains patatin domain.
GO process: lipid metabolic process (IEA)
Domains: Acyl transferase/acyl hydrolase/lysophospholipase; Patatin/Phospholipase A2-related